Possible Homo sapiens genes, matched automatically to the figure's text: SMARCA4, NONO, XRCC6, XPC, VCP, LZTS1, SCRIB, PIAS4, FEN1, PARP1, DDB2, DDB1, TIPIN, WRN, RPA2, RAD18, USP5, PPP2R1A, PPP2CA, ARPP19, ATR, RPA1, PCNA, UBE2E2, RAD51, PPP2R2A, MASTL, ENSA, FBXO32, PHLDA3, SKP2, HSPA1A, LMNA, CDK4, BTG2, CDKN2A, STAT3, JUN, GDF15

Caption: Protein interaction and functional clustering of identified hits and known UV‐G2 checkpoint components. Interaction map of the UV‐G2 checkpoint components color‐coded by functional clustering and relation to previous evidence is presented. String analysis of the functional gene list is shown. kmeans clustering with 7 clusters (more did not affect the clustering) was used. The thickness of the edges indicates the confidence, using only textmining and experimental database evidence. Average clustering coefficient was 0.59, and PPI enrichment was P < 10−16. Novel genes that influence the response are in light blue, and those in green represent the MASTL pathway. Genes in white were not identified in the screen but are known components from other studies. The blue boxes define components with no previous connection to UVR responses.
Paper: Multiple interaction nodes define the postreplication repair response to UV‐induced DNA damage that is defective in melanomas and correlated with UV signature mutation load. Sandra Pavey, et al. Mol Oncol. 2020 Jan;14(1):22-41. PMC6944116, F5
Pathway figure: Protein interaction and functional clustering of identified hits and known UV‐G2 checkpoint components
